LIPM (Homo sapiens): relations recorded in Comparative Toxicogenomics Database
Pathway Commons computed the links between genes from records about chemicals. Many just mean that two genes share a chemical or a treatment in the cited papers.

LIPM is affected by Arsenic [PMID 32525701]; CGP 52608 [PMID 28238834]; Lactic Acid [PMID 30851411]; bisphenol A [PMID 27685785].
LIPM is in a complex with RORA.